Reaction: UDP + 1-18:3-2-16:0-digalactosyldiacylglycerol = UDP-alpha-D-galactose + (2S)-1-O-(7Z,10Z)-hexadecadienoyl-2-O-linoleoyl-3-O-beta-D-galactopyranosyl-sn-glycerol
Not balanced or not checked.
Compounds:
- UDP (MNXM1102128; chebi:58223), C9H11N2O12P2, charge -3, SMILES O=C1C=CN([C@@H]2O[C@H](COP(=O)([O-])OP(=O)([O-])[O-])[C@@H](O)[C@H]2O)C(=O)N1
- 1-18:3-2-16:0-digalactosyldiacylglycerol (MNXM13873; metacycM:CPD-8162), C49H86O15, charge 0, SMILES CC/C=C\C/C=C\C/C=C\CCCCCCCC(=O)OC[C@H](CO[C@@H]1O[C@H](CO[C@@H]2O[C@H](CO)[C@H](O)[C@H](O)[C@H]2O)[C@H](O)[C@H](O)[C@H]1O)OC(=O)CCCCCCCCCCCCCCC
- UDP-alpha-D-galactose (MNXM1104754; chebi:66914), C15H22N2O17P2, charge -2, SMILES O=C1C=CN([C@@H]2O[C@H](COP(=O)([O-])OP(=O)([O-])O[C@H]3O[C@H](CO)[C@H](O)[C@H](O)[C@H]3O)[C@@H](O)[C@H]2O)C(=O)N1
- (2S)-1-O-(7Z,10Z)-hexadecadienoyl-2-O-linoleoyl-3-O-beta-D-galactopyranosyl-sn-glycerol (MNXM6594; chebi:83006), C43H74O10, charge 0, SMILES CCCCC/C=C\C/C=C\CCCCCCCC(=O)OC[C@H](CO[C@@H]1O[C@H](CO)[C@H](O)[C@H](O)[C@H]1O)OC(=O)CCCCC/C=C\C/C=C\CCCCC

The same reaction in each source database:
- ModelSEED: UDP-galactose + 2 H+ + 1-(9Z,12Z-octadecadienoyl)-2-(7Z,10Z-hexadecadienoyl)-3-O-beta-D-galactosyl-sn-glycerol = UDP + 1-18:3-2-16:0-digalactosyldiacylglycerol

Names: Digalactosyldiacylglycerol synthase; RXN-1225.c.chlamyexp.CPD-2189_CPD-8162; digalactosyldiacylglycerol synthase
EC numbers: 2.4.1.241 (digalactosyldiacylglycerol synthase)
Source identifiers: ModelSEED rxn38923
MetaNetX MNXR182613
